Automatic matches of the figure's words to Homo sapiens gene names (unchecked): PLK1, MTOR, BRD4, STAT3, EGFR, SRC, USP7, CRBN
Automatic matches of the figure's words to Mus musculus gene names (unchecked): Plk1, Mtor, Brd4, Stat3, Egfr, Src, Usp7, Crbn

Caption: Summary of PLK1 inhibition-based chemotherapy and targeted therapy. (A) PLK1 inhibition-based chemotherapy. The cancers treated by a PLK1 inhibitor and a chemotherapy drug are displayed in the human figure. Under the cancer names are the chemotherapy drugs, highlighted by 4 different colors as PLK1 inhibitors. (B) PLK1 inhibition-based targeted therapy. The cancers are treated by targeting PLK1 and the other pathway. Under the cancer names are the targeted pathways, highlighted by PLK1 inhibitors in 4 different colors. The purple, orange, blue, and green backgrounds represent BI2536, BI6727, NMS-1286937, and other PLK1 inhibitors, respectively. (Created with Biorender.com and edited with Adobe Illustrator) (For interpretation of the references to color in this figure legend, the reader is referred to the web version of this article.).
Paper: PLK1 inhibition-based combination therapies for cancer management. Shengqin Su, et al. Transl Oncol. 2022 Feb;16:101332. PMC8728518, F2
Pathway figure: PLK1 inhibition-based combination therapies for cancer management
